Relations of Homo sapiens CAMK1G in PhosphoSitePlus, through Pathway Commons

CAMK1G controls phosphorylation of EIF4G3 [PMID 14507913, 22499768, 22514323, 22617229, 23186163, 23749302 and 9 more].